Organism: Homo sapiens

Complexes listed under this subunit:
[this subunit] x2 [PDB; PDB:7nut, PDB:7nuu]

Subunit: AMDHD2